Text mining of the figure suggests these Homo sapiens genes: HSD3B1, HSD3B2, SRD5A1, SRD5A2

Caption: Androgen synthesis pathway and therapeutic targets. Cholesterol is synthesized from Acetyl-CoA and enzymes in this pathway were found to be upregulated by Holzbeierlein et. al. (red) []. Subsequently, the weak androgen androstenedione, testosterone, and the potent DHT are synthesized from cholesterol and enzymes in this pathway were found to be upregulated by Stanbrough et. al. (blue) and Montgomery et. al. (orange) [,]. Abiraterone blocks CYP17 which contain both 17α-hydroxylase/C17,20-lyase activities (boxed orange). Dutasteride blocks both SRD5A1 and SRD5A2 (boxed green).
Paper: Targeting the androgen receptor pathway in prostate cancer. Yu Chen, et al. Curr Opin Pharmacol. ;8(4):440-448. PMC2574839, F2
Pathway figure: Androgen synthesis pathway and therapeutic targets
